Pathway figure: Identification of Alzheimer’s Disease Molecular Subtypes Based on Parallel Large-Scale Sequencing
Paper: Identification of Alzheimer’s Disease Molecular Subtypes Based on Parallel Large-Scale Sequencing. Meigang Ma, et al. Front Aging Neurosci. 2022;14:770136. PMC9112923, F5
Text mining of the figure suggests these Homo sapiens genes: TF, HOTAIR, MIRLET7BHG, MYC, SNHG16, UCA1, EGF, CDKN1A, MAPK14, PRKAA2, EGFR, GRB2, RAF1, SIRT1, MAPK8

Caption: Potential regulatory mechanism of forkhead box class O (FoxO)-type Alzheimer’s disease (AD). (A) Sankey diagram showing the pathway of FoxO-type AD regulated by long non-coding RNAs (lncRNAs) and transcription factors (TFs) identified by the RNAInter and TRRUST databases. (B) Correlation pathway diagram of the gene–pathway, gene–gene, and TF–gene correlations. (C) Potential regulatory mechanism of FoxO-type AD.
